Data on one enzyme class from the literature (BRENDA) (part 1 of 3)

Nowotny, E.; Sananez, R.D.; Nattero, G. Bioconversion of steroids in vitro by testes from autoimmunized rabbits (1974), Hoppe-Seyler's Z. Physiol. Chem., 355, 716-720.
Organisms: Oryctolagus cuniculus
Reaction and mechanism: 17alpha-hydroxyprogesterone + [reduced NADPH-hemoprotein reductase] + O2 = androstenedione + acetate + [oxidized NADPH-hemoprotein reductase] + H2O (bioconversion in vitro)
Natural substrates and products: enzyme of the biosynthetic pathway for testosterone synthesis. Impairment of the reaction occurs in autoimmunized rabbits with severe damage of testes
Substrates and products: 17alpha-hydroxyprogesterone + [reduced NADPH-hemoprotein reductase] + O2 -> androstenedione + acetate + [oxidized NADPH-hemoprotein reductase] + H2O
Source tissue: testis
Temperature optimum: 37 °C (assay at)

Nestler, J.E.; McClanahan, M.A.; Clore, J.N.; Blackard, W.G. Insulin inhibits adrenal 17,20-lyase activity in man (1992), J. Clin. Endocrinol., 74, 362-367.
Organisms: Homo sapiens
Natural substrates and products: acute elevation of serum insulin levels into the high physiological range selectively inhibits enzyme activity in man. This enzymatic step is involved in biosynthesis of the adrenal androgens androstenedione and dehydroepiandrosterone (DHEA)
Substrates and products: 17alpha-Hydroxypregnenolone -> Dehydroepiandrosterone + acetaldehyde (product: DHEA); 17alpha-hydroxyprogesterone + [reduced NADPH-hemoprotein reductase] + O2 -> androstenedione + acetate + [oxidized NADPH-hemoprotein reductase] + H2O (product: androstenedione)
Inhibitors (-): Insulin (acute and selective)

Sakai, N.; Tanaka, M.; Adachi, S.; Miller, W.L.; Nagahama, Y. Rainbow trout cytochrome P-450 c17 (17alpha-hydroxylase/17,20-lyase) (1992), FEBS Lett., 30, 60-64.
Organisms: Oncorhynchus mykiss
Natural substrates and products: cytochrome P-450c17 mediates both 17alpha-hydroxylase and 17,20 lyase activities in the synthesis of steroid hormones
Substrates and products: 17alpha-Hydroxypregnenolone -> Dehydroepiandrosterone + acetaldehyde (product: DHEA); 17alpha-hydroxyprogesterone + [reduced NADPH-hemoprotein reductase] + O2 -> androstenedione + acetate + [oxidized NADPH-hemoprotein reductase] + H2O
Source tissue: ovarian follicle (ovarian)
Cloning: full length cDNA clone encoding cytochrome P-450c17 (17alpha-hydrolase/17,20 lyase), expression in mammalian COS-1 cells

Youngblood, G.L.; Payne, A. Isolation and characterization of the mouse P450 17alpha-Hydrolase/C17-20-lyase gene (Cyp 17): Transcriptional regulation of the gene by cyclic adenosine 3¦,5¦-monophosphate in MA-10 Leydig cells (1992), Mol. Endocrinol., 6, 927-934.
Organisms: Mus musculus
Substrates and products: 17alpha-hydroxyprogesterone + [reduced NADPH-hemoprotein reductase] + O2 -> androstenedione + acetate + [oxidized NADPH-hemoprotein reductase] + H2O (product: androstenedione); 17alpha-hydroxyprogesterone + [reduced NADPH-hemoprotein reductase] + O2 -> androstenedione + acetate + [oxidized NADPH-hemoprotein reductase] + H2O (product: immediate precursor of testosterone)
Cloning: gene encoding cytochrome P450 17alpha-hydrolase/C17-20-lyase (P450 17alpha)

Dalla Valle, L.; Ramina, A.; Vianello, S.; Belvedere, P.; Colombo, L. Kinetic analysis of duodenal and testicular cytochrome P450c17 in the rat (1996), J. Steroid Biochem. Mol. Biol., 58, 577-584.
Organisms: Rattus norvegicus, vertebrata
Substrates and products: 17alpha-Hydroxypregnenolone -> Dehydroepiandrosterone + acetaldehyde [Rattus norvegicus]; 17alpha-hydroxyprogesterone + [reduced NADPH-hemoprotein reductase] + O2 -> androstenedione + acetate + [oxidized NADPH-hemoprotein reductase] + H2O [Rattus norvegicus]
Inhibitors (-): estradiol-17beta (concentration of 0.3 mM both, testicular and male duodenal enzyme with exogenous 17alpha-hydroxyprogesterone as substrate are inhibited by 30-40%) [Rattus norvegicus]; ketoconazole (competitve) [Rattus norvegicus]; Promegestone (competitive) [Rattus norvegicus]
KM: 0.000015 mM for 17alpha-hydroxyprogesterone (intermediate substrate, testis enzyme) [Rattus norvegicus]; 0.0000248 mM for 17alpha-hydroxyprogesterone (intermediate substrate, female duodenum enzyme) [Rattus norvegicus]; 0.0000314 mM for 17alpha-hydroxyprogesterone (intermediate substrate, male duodenum enzyme) [Rattus norvegicus]; 0.000525 mM for 17alpha-hydroxyprogesterone (exogenous substrate, testis enzyme) [Rattus norvegicus]; 0.000637 mM for 17alpha-hydroxyprogesterone (exogenous substrate, female duodenum enzyme) [Rattus norvegicus]; 0.000675 mM for 17alpha-hydroxyprogesterone (exogenous substrate, male duodenum enzyme) [Rattus norvegicus]
Source tissue: duodenum [Rattus norvegicus]; gonad [Rattus norvegicus, vertebrata]; liver [Rattus norvegicus]; placenta [Rattus norvegicus]; stomach [Rattus norvegicus]; testis [Rattus norvegicus]
Temperature optimum: 37 °C (assay at) [Rattus norvegicus]

Burkhart, J.P.; Gates, C.A.; Laughlin, M.E.; Resvick, R.J.; Peet, N.P. Inhibition of steroid C17(20) lyase with C-17-heteroaryl steroids (1996), Bioorg. Med. Chem., 4, 1411-1420.
Organisms: Macaca fascicularis
Substrates and products: 17alpha-Hydroxypregnenolone -> Dehydroepiandrosterone + acetaldehyde (product: DHEA); 17alpha-hydroxyprogesterone + [reduced NADPH-hemoprotein reductase] + O2 -> androstenedione + acetate + [oxidized NADPH-hemoprotein reductase] + H2O
Inhibitors (-): overview
Source tissue: testis
Application: medicine (inhibition of EC 4.1.2.30 is a potential therapeutic approach for the treatment of both breast and prostrate cancers)

Burke, D.F.; Laughton, C.A.; Neidle, S. Homology modelling of the enzyme P450 17alpha-hydroxylase/17,20-lyase-a taget for prostate cancer chemotherapy-from the crystal structure of P450BM-3 (1997), Anticancer Drug Des., 12, 113-123.
Organisms: Homo sapiens
Substrates and products: 17alpha-Hydroxypregnenolone -> Dehydroepiandrosterone + acetaldehyde (product: DHEA); 17alpha-hydroxyprogesterone + [reduced NADPH-hemoprotein reductase] + O2 -> androstenedione + acetate + [oxidized NADPH-hemoprotein reductase] + H2O (product: androstenedione)
Inhibitors (-): ketoconazole
Application: medicine (homology modelling of the enzyme cytochrome P450 17alpha-hydroxylase/17,20-lyase (P450c17)-a target for prostate cancer chemotherapy-from the crystal structure of P450BM-3)

Cloutier, M.; Fleury, A.; Courtemanche, J.; Ducharme, L.; Mason, J.I.; Lehoux, J.G. Characterization of the adrenal cytochrome P450C17 in the hamster, a small animal model for the study of adrenal dehydroepiandrosterone biosynthesis (1997), DNA Cell Biol., 16, 357-368.
Organisms: Mesocricetus auratus
Natural substrates and products: adrenal cytochrome P450C17 enzyme is capable of transforming pregnenolone into DHEA
Substrates and products: 17alpha-Hydroxypregnenolone -> Dehydroepiandrosterone + acetaldehyde (product: DHEA); 17alpha-hydroxyprogesterone + [reduced NADPH-hemoprotein reductase] + O2 -> androstenedione + acetate + [oxidized NADPH-hemoprotein reductase] + H2O (product: androstenedione)
Cloning: full length cDNA clone encoding cytochrome P450C17 expressed in COS 1 cells

Gupta, M.K.; Guryev, O.L.; Auchus, R.J. 5alpha-reduced C21 steroids are substrates for human cytochrome P450c17 (2003), Arch. Biochem. Biophys., 418, 151-160.
Organisms: Homo sapiens
Substrates and products: 17alpha-hydroxypregnenolone + ? + cytochrome b5 -> dehydroepiandrosterone + ?; 5alpha-pregnan-17alpha-ol-3,20-dione + ? -> androstanedione (product: very little product formation); 5alpha-pregnan-3alpha,17alpha-diol-20-one + ? + cytochrome b5 -> androsterone + ? (better substrate than 17alpha-hydroxypregenolone; product: rapid reaction)
Cofactors: cytochrome b5 (3fold stimulation of 17,20-lyase reaction of 5alpha-pregnan-3alpha,17alpha-diol-20-one)
KM: 0.0006 mM for 5alpha-pregnan-3alpha,17alpha-diol-20-one (pH 7.4)

Gilep, A.A.; Estabrook, R.W.; Usanov, S.A. Chimerogenesis in estimation of specificity and pathway directions for cytochrome P45017alpha catalyzed reactions (2004), Biochemistry (Moscow), 69, 364-375.
Organisms: Cavia porcellus
Substrates and products: 17alpha-hydroxyprogesterone + ? -> androstenedione + ?; enzyme catalyzes both 17alpha-hydroxylation of steroids, EC 1.14.99.9, and 17,20-lyase reaction, lyase activity is realized only with 17alpha-hydroxyprogesterone
Variants: chimeric constructions of enzyme from Bos taurus and from Cavia porcellus, structural element responsible for switching activity between DELTA4- or DELTA5-pathway is located in the region of polypeptide chain coded by exons II-V of CYP17 gene

Akhtar, M.K.; Kelly, S.L.; Kaderbhai, M.A. Cytochrome b5 modulation of 17alpha hydroxylase and 17-20 lyase (CYP17) activities in steroidogenesis (2005), J. Endocrinol., 187, 267-274.
Organisms: Homo sapiens
Substrates and products: 17alpha-Hydroxypregnenolone -> Dehydroepiandrosterone + acetaldehyde; 17alpha-hydroxyprogesterone + [reduced NADPH-hemoprotein reductase] + O2 -> androstenedione + acetate + [oxidized NADPH-hemoprotein reductase] + H2O; enzyme also catalyzes hydroxylation of pregnenolone to 17alpha-hydroxypregnenolone and of progesterone to 17alpha-hydroxyprogesterone
Cofactors: cytochrome b5 (enzyme shows dual functions - as a hydroxylase and as a lyase. The modulation of these two activities occurs through cytochrome b5. Association of cytochrome b5 and CYP17 is thought to be based primarily on electrostatic interactions in which the negatively charged residues pair up with positively charged residues on the proximal surface of the CYP17 molecule. Non-specific interactions of the hydrophobic membrane regions of cytochrome b5 and CYP17 are also thought to play a crucial role in the association of these two haemoproteins. Although cytochrome b5 is known to stimulate CYP activity by contributing the second electron in the catalytic cycle, in the case of CYP17, the mechanism of cleavage stimulation proceeds via an allosteric mode. It is hypothesised that cytochrome b5 promotes the cleavage by aligning the iron-oxygen complex attack onto the C20 rather than the C17 atom of the steroid substrate molecule)
Source tissue: adrenal cortex (zona fasciculata, zona reticularis); gonad

Fernandes, D.; Bebianno, M.J.; Porte, C. Mitochondrial metabolism of 17alpha-hydroxyprogesterone in male sea bass (Dicentrarchus labrax): a potential target for endocrine disruptors (2007), Aquat. Toxicol., 85, 258-266.
Organisms: Dicentrarchus labrax
Substrates and products: 17alpha-hydroxyprogesterone + [reduced NADPH-hemoprotein reductase] + O2 -> androstenedione + acetate + [oxidized NADPH-hemoprotein reductase] + H2O
Inhibitors (-): 4-nonylphenol (strong inhibitory effect at 0.1 mM); ketoconazole (strong inhibitory effect at 0.1 mM)
Localisation: mitochondrion

Kolar, N.W.; Swart, A.C.; Mason, J.I.; Swart, P. Functional expression and characterisation of human cytochrome P45017alpha in Pichia pastoris (2007), J. Biotechnol., 129, 635-644.
Organisms: Homo sapiens
Substrates and products: 17alpha-hydroxyprogesterone + [reduced NADPH-hemoprotein reductase] + O2 -> androstenedione + acetate + [oxidized NADPH-hemoprotein reductase] + H2O
Cloning: expressed in Pichia pastoris

Martin, R.M.; Oliveira, P.S.; Costa, E.M.; Arnhold, I.J.; Mendonca, B.B. Combined 17 alpha-hydroxylase/17,20-lyase deficiency due to a homozygous 25 BP duplication (NT 4157-4181) at exon 5 in the CYP17 resulting in a premature stop codon predicted by molecular modeling (2008), Arq. Bras. Endocrinol. Metabol., 52, 1317-1320.
Organisms: Homo sapiens
Localisation: microsome
Source tissue: leukocyte (peripheral blood leukocyte)
Variants: 25 bp duplication at exon 5 resulting on in ineffective and truncated protein
Application: medicine (combined 17alpha-hydroxyprogesterone aldolase/17,20-lyase deficiency is a rare, autosomal recessive form of congenital adrenal hyperplasia)

Nguyen, A.D.; Corbin, C.J.; Pattison, J.C.; Bird, I.M.; Conley, A.J. The developmental increase in adrenocortical 17,20-lyase activity (biochemical adrenarche) is driven primarily by increasing cytochrome b5 in neonatal rhesus macaques (2009), Endocrinology, 150, 1748-1756.
Organisms: Macaca mulatta
Activators (+): cytochrome b5
Localisation: microsome (adrenal microsome)

Hershkovitz, E.; Parvari, R.; Wudy, S.A.; Hartmann, M.F.; Gomes, L.G.; Loewental, N.; Miller, W.L. Homozygous mutation G539R in the gene for P450 oxidoreductase in a family previously diagnosed as having 17,20-lyase deficiency (2008), J. Clin. Endocrinol. Metab., 93, 3584-3588.
Organisms: Homo sapiens
Natural substrates and products: 7alpha-hydroxypregnenolone + [reduced NADPH-hemoprotein reductase] + O2 -> 3beta-hydroxyandrost-5-en-17-one + acetate + [oxidized NADPH-hemoprotein reductase] + H2O (17,20-lyase activity)
Activators (+): cytochrome b5; serine phosphorylation of P450c17; P450 oxidoreductase
Localisation: microsome
Source tissue: urine
Post-translational modification: phosphoprotein

Bhangoo, A.; Aisenberg, J.; Chartoffe, A.; Ten, S.; Wallerstein, R.J.; Wolf, R.; Auchus, R.J. Novel mutation in cytochrome P450c17 causes complete combined 17alpha-hydroxylase/17,20-lyase deficiency (2008), J. Pediatr. Endocrinol. Metab., 21, 185-190.
Organisms: Homo sapiens
Natural substrates and products: 17alpha-Hydroxypregnenolone -> Dehydroepiandrosterone + acetaldehyde (17,20-lyase activity)
Source tissue: peripheral blood (peripheral blood leukocyte)
Variants: R358X (mutant, CGA to TGA, alteration introduces premature stop codon, inactive protein); Y329DEL-SUB (mutant, TAC to AA, alteration introduces premature stop codon, inactive protein)
Application: medicine (partial 17alpha-hydroxylase/17,20-lyase deficiency is a very rare form of congenital adrenal hyperplasia)

Shahid, I.; Patel, C.H.; Dhanani, S.; Owen, C.P.; Ahmed, S. Synthesis, biochemical evaluation of a range of potent 4-substituted phenyl alkyl imidazole-based inhibitors of the enzyme complex 17alpha-Hydroxylase/17,20-Lyase (P45017alpha) (2008), J. Steroid Biochem. Mol. Biol., 110, 18-29.
Organisms: Rattus norvegicus
Natural substrates and products: 17alpha-Hydroxypregnenolone -> Dehydroepiandrosterone + acetaldehyde (17,20-lyase activity); 17alpha-hydroxyprogesterone + [reduced NADPH-hemoprotein reductase] + O2 -> androstenedione + acetate + [oxidized NADPH-hemoprotein reductase] + H2O (17,20-lyase activity)
Inhibitors (-): 1-(3-phenylpropyl)-1H-imidazole; 1-(4-bromobenzyl)-1H-imidazole; 1-(4-iodo-benzyl)-1H-imidazole; 1-(4-phenylbutyl)-1H-imidazole; 1-(5-phenylpentyl)-1H-imidazole; 1-(7-phenyl-heptyl)-1H-imidazole; 1-[3-(4-bromo-phenyl)-propyl]-1H-imidazole; 1-[3-(4-chlorophenyl)-propyl]-1H-imidazole; 1-[3-(4-fluorophenyl)-propyl]-1H-imidazole; 1-[5-(4-bromo-phenyl)-pentyl]-1H-imidazole; 1-[5-(4-chlorophenyl)-pentyl]-1H-imidazole; 1-[5-(4-fluorophenyl)-pentyl]-1H-imidazole; 1-[7-(4-fluorophenyl)-heptyl]-1H-imidazole; ketoconazole
Ki: 0.0000215 mM for 1-[7-(4-fluorophenyl)-heptyl]-1H-imidazole (lyase IC50 value); 0.00004 mM for 1-[5-(4-chlorophenyl)-pentyl]-1H-imidazole (lyase IC50 value); 0.000052 mM for 1-[5-(4-fluorophenyl)-pentyl]-1H-imidazole (lyase IC50 value); 0.0000553 mM for 1-(7-phenyl-heptyl)-1H-imidazole (lyase IC50 value); 0.0000775 mM for 1-[7-(4-fluorophenyl)-heptyl]-1H-imidazole (17alpha-OHase IC50 value); 0.000207 mM for 1-(7-phenyl-heptyl)-1H-imidazole (17alpha-OHase IC50 value); 0.000208 mM for 1-[5-(4-chlorophenyl)-pentyl]-1H-imidazole (17alpha-OHase IC50 value); 0.000265 mM for 1-[5-(4-fluorophenyl)-pentyl]-1H-imidazole (17alpha-OHase IC50 value); 0.000665 mM for ketoconazole; 0.00124 mM for ketoconazole
IC50: 0.000057 mM for 1-[7-(4-fluorophenyl)-heptyl]-1H-imidazole (lyase IC50 value); 0.000058 mM for 1-[5-(4-bromo-phenyl)-pentyl]-1H-imidazole (lyase IC50 value); 0.000086 mM for 1-[5-(4-chlorophenyl)-pentyl]-1H-imidazole (lyase IC50 value); 0.0001 mM for 1-(7-phenyl-heptyl)-1H-imidazole (lyase IC50 value); 0.0001 mM for 1-[5-(4-fluorophenyl)-pentyl]-1H-imidazole (lyase IC50 value); 0.00017 mM for 1-[7-(4-fluorophenyl)-heptyl]-1H-imidazole (17alpha-OHase IC50 value); 0.00032 mM for 1-(7-phenyl-heptyl)-1H-imidazole (17alpha-OHase IC50 value); 0.00033 mM for 1-[3-(4-bromo-phenyl)-propyl]-1H-imidazole (lyase IC50 value); 0.0005 mM for 1-[5-(4-bromo-phenyl)-pentyl]-1H-imidazole (17alpha-OHase IC50 value); 0.00055 mM for 1-[3-(4-chlorophenyl)-propyl]-1H-imidazole (lyase IC50 value); 0.00057 mM for 1-[5-(4-chlorophenyl)-pentyl]-1H-imidazole (17alpha-OHase IC50 value); 0.00075 mM for 1-[5-(4-fluorophenyl)-pentyl]-1H-imidazole (17alpha-OHase IC50 value); 0.00131 mM for 1-(5-phenylpentyl)-1H-imidazole (lyase IC50 value); 0.00158 mM for 1-(4-iodo-benzyl)-1H-imidazole (lyase IC50 value); 0.00166 mM for ketoconazole; 0.00196 mM for 1-[3-(4-fluorophenyl)-propyl]-1H-imidazole (lyase IC50 value); 0.0022 mM for 1-(5-phenylpentyl)-1H-imidazole (17alpha-OHase IC50 value); 0.00223 mM for 1-(4-phenylbutyl)-1H-imidazole (lyase IC50 value); 0.00285 mM for 1-(4-bromobenzyl)-1H-imidazole (lyase IC50 value); 0.00295 mM for 1-[3-(4-bromo-phenyl)-propyl]-1H-imidazole (17alpha-OHase IC50 value); 0.00376 mM for ketoconazole; 0.00585 mM for 1-[3-(4-chlorophenyl)-propyl]-1H-imidazole (17alpha-OHase IC50 value); 0.00614 mM for 1-(3-phenylpropyl)-1H-imidazole (lyase IC50 value); 0.00865 mM for 1-(4-phenylbutyl)-1H-imidazole (17alpha-OHase IC50 value); 0.01006 mM for 1-(4-iodo-benzyl)-1H-imidazole (17alpha-OHase IC50 value); 0.01655 mM for 1-(4-bromobenzyl)-1H-imidazole (17alpha-OHase IC50 value); 0.02781 mM for 1-[3-(4-fluorophenyl)-propyl]-1H-imidazole (17alpha-OHase IC50 value); 0.03095 mM for 1-(3-phenylpropyl)-1H-imidazole (17alpha-OHase IC50 value)
Localisation: microsome
Source tissue: testis
pH optimum: 7.4 (activity assay)
Temperature optimum: 37 °C (activity assay)

Vasaitis, T.; Belosay, A.; Schayowitz, A.; Khandelwal, A.; Chopra, P.; Gediya, L.K.; Guo, Z.; Fang, H.B.; Njar, V.C.; Brodie, A.M. Androgen receptor inactivation contributes to antitumor efficacy of 17{alpha}-hydroxylase/17,20-lyase inhibitor 3beta-hydroxy-17-(1H-benzimidazole-1-yl)androsta-5,16-diene in prostate cancer (2008), Mol. Cancer Ther., 7, 2348-2357.
Organisms: Homo sapiens
Inhibitors (-): 17-(1H-1,2,3-triazol-1-yl)androsta-4,16-dien-3-one (VN/85-1); 17-(1H-imidazole-1-yl)androsta-4,16-dien-3-one (VN/108-1); 3beta-hydroxy-17-(1H-1,2,3-triazol-1-yl)androsta-5,16-diene (VN/87-1); 3beta-hydroxy-17-(1H-benzimidazole-1-yl)androsta-5,16-diene (VN/124-1); abiraterone
Source tissue: LAPC4 cell
Application: medicine (inhibitors of 17alpha-hydroxylase/17,20 lyase are a class of anti-prostate cancer agents)

Bruno, R.D.; Gover, T.D.; Burger, A.M.; Brodie, A.M.; Njar, V.C. 17alpha-Hydroxylase/17,20 lyase inhibitor VN/124-1 inhibits growth of androgen-independent prostate cancer cells via induction of the endoplasmic reticulum stress response (2008), Mol. Cancer Ther., 7, 2828-2836.
Organisms: Homo sapiens
Inhibitors (-): 3beta-hydroxy-17-(1H-benzimidazol-1-yl)androsta-5,16-diene (VN/124-1); ketoconazole
Source tissue: DU-145 cell; PC-3 cell
Application: medicine (inhibitors of 17alpha-hydroxylase/17,20 lyase are a new class of anti-prostate cancer agents)

Ondre, D.; Woelfling, J.; Ivanyi, Z.; Schneider, G.; Toth, I.; Szecsi, M.; Julesz, J. Neighboring group participation Part 17 Stereoselective synthesis of some steroidal 2-oxazolidones, as novel potential inhibitors of 17alpha-hydroxylase-C(17,20)-lyase (2008), Steroids, 73, 1375-1384.
Organisms: Rattus norvegicus
Substrates and products: 17-hydroxyprogesterone + [reduced NADPH-hemoprotein reductase] + O2 -> androstenedione + acetate + [oxidized NADPH-hemoprotein reductase] + H2O
Cofactors: NADPH
Inhibitors (-): 17beta-(2-oxazolidon-5-yl)-androst-4-en-3-one; 17beta-(2-oxazolidon-5-yl)androst-5-en-3beta-ol; 17beta-[3-(N-3,5-dimethylphenyl)-2-oxazolidon-5-yl]androst-4-en-3-one; 17beta-[3-(N-3,5-dimethylphenyl)-2-oxazolidon-5-yl]androst-5-en-3beta-ol; 17beta-[3-(N-4-bromophenyl)-2-oxazolidon-5-yl]androst-4-en-3-one; 17beta-[3-(N-4-bromophenyl)-2-oxazolidon-5-yl]androst-5-en-3beta-ol; 17beta-[3-(N-4-chlorophenyl)-2-oxazolidon-5-yl]androst-4-en-3-one; 17beta-[3-(N-4-chlorophenyl)-2-oxazolidon-5-yl]androst-5-en-3beta-ol; 17beta-[3-(N-4-fluorophenyl)-2-oxazolidon-5-yl]androst-4-en-3-one; 17beta-[3-(N-4-fluorophenyl)-2-oxazolidon-5-yl]androst-5-en-3beta-ol; 17beta-[3-(N-4-methoxyphenyl)-2-oxazolidon-5-yl]androst-4-en-3-one; 17beta-[3-(N-4-methoxyphenyl)-2-oxazolidon-5-yl]androst-5-en-3beta-ol; 17beta-[3-(N-phenyl)-2-oxazolidon-5-yl]androst-4-en-3-one; 17beta-[3-(N-phenyl)-2-oxazolidon-5-yl]androst-5-en-3beta-ol; 3beta-acetoxy-21-chloropregn-5-ene-20beta-N-phenylurethane; abiraterone (i.e. 17-(3-pyridyl)androsta-5,16-dien-3beta-ol); ketoconazole; inhibitor development and synthesis, inhibitory potencies of compounds, overview
IC50: 0.00075 mM for ketoconazole; 0.003 mM for 17beta-(2-oxazolidon-5-yl)-androst-4-en-3-one
Source tissue: testis
Temperature optimum: 37 °C (lyase activity assay)
Application: medicine (inhibition of 17alpha-hydroxylase-C(17,20)-lyase can block androgen synthesis at an early stage, and may therefore be useful in the treatment of prostatic carcinoma)

Shackleton, C.H.; Neres, M.S.; Hughes, B.A.; Stewart, P.M.; Kater, C.E. 17-Hydroxylase/C17,20-lyase (CYP17) is not the enzyme responsible for side-chain cleavage of cortisol and its metabolites (2008), Steroids, 73, 652-656.
Organisms: Homo sapiens
Natural substrates and products: 17alpha-Hydroxypregnenolone -> Dehydroepiandrosterone + acetaldehyde (17,20-lyase activity); 17alpha-hydroxyprogesterone + [reduced NADPH-hemoprotein reductase] + O2 -> androstenedione + acetate + [oxidized NADPH-hemoprotein reductase] + H2O (17,20-lyase activity)

Ahmed, S.; Shahid, I.; Dhanani, S.; Owen, C.P. Synthesis and biochemical evaluation of a range of sulfonated derivatives of 4-hydroxybenzyl imidazole as highly potent inhibitors of rat testicular 17alpha-hydroxylase/17,20-lyase (P-450(17alpha)) (2009), Bioorg. Med. Chem. Lett., 19, 4698-4701.
Organisms: Rattus norvegicus
Substrates and products: 17alpha-hydroxyprogesterone + [reduced NADPH-hemoprotein reductase] + O2 -> androstenedione + acetate + [oxidized NADPH-hemoprotein reductase] + H2O
Inhibitors (-): 4-(1H-imidazol-1-ylmethyl)phenyl 4-(trifluoromethyl)benzenesulfonate; 4-(1H-imidazol-1-ylmethyl)phenyl 4-bromobenzenesulfonate; 4-(1H-imidazol-1-ylmethyl)phenyl 4-chlorobenzenesulfonate; 4-(1H-imidazol-1-ylmethyl)phenyl 4-fluorobenzenesulfonate; 4-(1H-imidazol-1-ylmethyl)phenyl 4-iodobenzenesulfonate; 4-(1H-imidazol-1-ylmethyl)phenyl 4-methoxybenzenesulfonate; 4-(1H-imidazol-1-ylmethyl)phenyl 4-nitrobenzenesulfonate; 4-(1H-imidazol-1-ylmethylphenyl)-4-toluenesulfonate; 4-iodobenzyl imidazole; ketoconazole
IC50: 0.0000651 mM for 4-(1H-imidazol-1-ylmethyl)phenyl 4-iodobenzenesulfonate (at 37°C); 0.0000704 mM for 4-(1H-imidazol-1-ylmethyl)phenyl 4-bromobenzenesulfonate (at 37°C); 0.000085 mM for 4-(1H-imidazol-1-ylmethyl)phenyl 4-nitrobenzenesulfonate (at 37°C); 0.0000987 mM for 4-(1H-imidazol-1-ylmethyl)phenyl 4-chlorobenzenesulfonate (at 37°C); 0.0001009 mM for 4-(1H-imidazol-1-ylmethyl)phenyl 4-methoxybenzenesulfonate (at 37°C); 0.00021 mM for 4-(1H-imidazol-1-ylmethyl)phenyl 4-fluorobenzenesulfonate (at 37°C); 0.00023 mM for 4-(1H-imidazol-1-ylmethylphenyl)-4-toluenesulfonate (at 37°C); 0.0002908 mM for 4-(1H-imidazol-1-ylmethyl)phenyl 4-(trifluoromethyl)benzenesulfonate (at 37°C); 0.00158 mM for 4-iodobenzyl imidazole (at 37°C); 0.00166 mM for ketoconazole (at 37°C)
Localisation: microsome
Source tissue: testis

Chen, C.F.; Wen, H.S.; Wang, Z.P.; He, F.; Zhang, J.R.; Chen, X.Y.; Jin, G.X.; Shi, B.; Shi, D.; Yang, Y.P.; Li, J.F.; Qi, B.X.; Li, N. Cloning and expression of P450c17-I (17alpha-hydroxylase/17,20-lyase) in brain and ovary during gonad development in Cynoglossus semilaevis (2010), Fish Physiol. Biochem., 36, 1001-1012.
Organisms: Cynoglossus semilaevis
Function: physiological function (critical role of P450c17-I during shift in steroidogenesis, important role during ovarian development)
Expression: down-regulated (in the brain, during the atretic follicles stage, the gene expression drops sharply to the lowest level); up-regulated (CYP17A1 gene expression continuously rises throughout the ovarian development, except for a slight drop during the primary yolk stage. During the atretic follicles stage, the expression of CYP17A1 is remarkably upregulated and reaches the highest level. During the tertiary yolk stage, brain CYP17AI expression is 3.1fold higher than the primary yolk stage, and 4.4fold higher than that at atretic follicles stage)
Source tissue: brain (predominantly present); gill (weakly present); intestine (weakly present); kidney (weakly present); weakly present in head kidney; ovary (predominantly present); spleen (weakly present); stomach (weakly present)

Rosa, S.; Steigert, M.; Lang-Muritano, M.; lAllemand, D.; Schoenle, E.J.; Biason-Lauber, A. Clinical, genetic and functional characteristics of three novel CYP17A1 mutations causing combined 17alpha-hydroxylase/17,20-lyase deficiency (2010), Horm. Res. Paediatr., 73, 198-204.
Organisms: Homo sapiens
Substrates and products: 17alpha-Hydroxypregnenolone -> Dehydroepiandrosterone + acetaldehyde
KM: 0.00027 mM for 17alpha-hydroxypregnenolone (wild-type); 0.00039 mM for 17alpha-hydroxypregnenolone (mutant I332T)
kcat: 10 s-1 for 17alpha-hydroxypregnenolone (mutant I332T); 128 s-1 for 17alpha-hydroxypregnenolone (wild-type)
Function: malfunction (17alpha-hydroxylase/17,20-lyase deficiency can lead to complete lack of masculinization and to ambiguous genitalia)
Variants: A355T (shows a complete loss of enzymatic activity. Is expressed in transfected COS-1 cells in a fashion comparable to the wild-type protein. Less severely affected patient with ambiguous genitalia); G111S (shows a complete loss of enzymatic activity. Is expressed in transfected COS-1 cells in a fashion comparable to the wild-type protein. Leads to complete lack of masculinization in the patient); I332T (retains some residual 17,20-lyase activity (10%). Is expressed in transfected COS-1 cells in a fashion comparable to the wild-type protein. Less severely affected patient with ambiguous genitalia); R440H (shows a complete loss of enzymatic activity. Leads to complete lack of masculinization in the patient)
Cloning: wild-type or mutant CYP17A1 cDNA, after addition of an N-terminal myc-tag, inserted into a pcDNA3.1 vector, transiently transfected into confluent COS-1 cells

Zhang, H.; Sheng, X.; Hu, X.; Li, X.; Xl, H.; Zhang, M.; Li, B.; Xu, M.; Weng, Q.; Zhang, Z.; Taya, K. Seasonal changes in spermatogenesis and immunolocalization of cytochrome P450 17alpha-hydroxylase/c17-20 lyase and cytochrome P450 aromatase in the wild male ground squirrel (Citellus dauricus Brandt) (2010), J. Reprod. Dev., 56, 297-302.
Organisms: Spermophilus dauricus
Function: physiological function (seasonal changes in testicular weight and size are correlated with spermatogenesis and P450c17 and aromatase cytochrome P450 (P450arom))
Source tissue: Leydig cell (intensely present during the breeding season and weakly present during the non-breeding season); spermatozoon (intensely present during the breeding season); testis (P450c17 positive in April and September)
Molecular weight: 57000 Da (Western blotting, SDS-PAGE)

Liu, Y.; Pocivavsek, A.; Papadopoulos, V. Dehydroepiandrosterone formation is independent of cytochrome P450 17alpha-hydroxylase/17, 20 lyase activity in the mouse brain (2009), J. Steroid Biochem. Mol. Biol., 115, 86-90.
Organisms: Mus musculus, Mus musculus C57BL/6
Inhibitors (-): SU10603 (CYP17 chimeric mouse brains incubated in the presence of SU10603, do not form dehydroepiandrosterone) [Mus musculus]
Function: physiological function (no detectable differences in cognitive spatial learning between CYP17 chimeric and wild-type mice. Serum testosterone levels are reduced by 65% in the chimeric mice. Adult mouse brain dehydroepiandrosterone is formed via a Fe2+-sensitive CYP17-independent pathway) [Mus musculus]
Expression: down-regulated (CYP17 mRNA levels are reduced by 50% in CYP17 chimeric compared to wild-type mouse brain, whereas the levels of brain dehydroepiandrosterone levels are comparable) [Mus musculus]
Source tissue: brain [Mus musculus]; testis [Mus musculus]
Molecular weight: 54000 Da (immunoblot analysis) [Mus musculus]

Katsumata, N.; Ogawa, E.; Fujiwara, I.; Fujikura, K. Novel CYP17A1 mutation in a Japanese patient with combined 17alpha-hydroxylase/17,20-lyase deficiency (2009), Metab. Clin. Exp., 59, 275-278.
Organisms: Homo sapiens
Function: malfunction (Japanese girl having 17alpha-hydroxylase/17,20-lyase deficiency with a deletion of codon 53 or 54 encoding Phe (TTC) in exon 1 (DELTAF54) on a maternal allele and a missense mutation resulting in a substitution of Asn (AAC) for His (CAC) at codon 373 in exon 6 (H373N) on a paternal allele. These mutations inactivate both 17alpha-hydroxylase and 17,20-lyase activities)
Variants: DELTAF54 (partially reduces enzymatic activities); H373N (mutation almost completely eliminates enzymatic activities)

Enzyme: EC 1.14.14.32: 17alpha-hydroxyprogesterone deacetylase.
Synonyms: 17,20 lyase, 17-20 lyase, 17-alpha-hydroxylase/C17-20 lyase, 17-hydroxylase/C17,20-lyase, 17alpha-hydroxylase, 17alpha-hydroxylase-C(17,20)-lyase, 17alpha-hydroxylase-C17,20-lyase, 17alpha-hydroxylase/17,20 lyase, 17alpha-hydroxylase/17,20-lyase, 17alpha-hydroxylase/17,20-lyase cytochrome P450, 17alpha-hydroxylase/C(17,20)-lyase, 17alpha-hydroxylase/C17,20-lyase, 17alpha-hydroxyprogesterone aldolase, 17alpha-hydroxyprogesterone aldolase/17,20-lyase, 17alpha-lyase, Adrenal 17,20-lyase, aldolase, 17alpha-hydroxyprogesterone, C-17,20 lyase, C-17/C-20 lyase, C17(20) lyase, C17,20 lyase, C17,20-lyase, CYP17, CYP17A1, cytochrome P450 17, cytochrome P450 17A1, cytochrome P450 17alpha-hydroxylase/17,20-lyase, cytochrome p450 17alpha-hydroxylase/C(17,20)-lyase, cytochrome P450c17, P-45017alpha, P45017alpha, P450c17, P450c17-I, steroid 17alphahydroxylase/17,20-lyase, Steroid C17(20) lyase
BRENDA pathways: androgen and estrogen metabolism
KEGG pathways: Steroid hormone biosynthesis
MetaCyc pathways: 11-oxyandrogens biosynthesis; androgen biosynthesis; backdoor pathway of androgen biosynthesis
Nowotny 1974, Protein: New Zealand rabbit
Sakai 1992, Protein: rainbow trout
Dalla Valle 1996, Protein: Wistar rat [Rattus norvegicus]
Burkhart 1996, Protein: cynomolgus monkey
Cloutier 1997, Protein: Golden Syrian hamster
Gupta 2003, Protein: recombinant enzyme, expression in Saccharomyces cerevisiae, enzyme catalyzes both 17alpha-hydroxylation of steroids, EC 1.14.99.9, and 17,20-lyase reaction
Gilep 2004, Protein: CYP17A1 (Q64410)
Akhtar 2005, Names used: 17-20 lyase; CYP17
Fernandes 2007, Protein: sea bass
Fernandes 2007, Names used: C17,20-lyase; CYP17; P450c17
Kolar 2007, Names used: C17,20 lyase; CYP17 (catalyzes both steroid 17-hydroxylation and C17,20 lyase reactions)
Martin 2008, Names used: 17alpha-hydroxyprogesterone aldolase; 17alpha-hydroxyprogesterone aldolase/17,20-lyase; CYP17; cytochrome P450c17; P450c17
Nguyen 2009, Names used: 17alpha-hydroxylase/17,20-lyase; P450c17
Hershkovitz 2008, Names used: 17alpha-hydroxylase/17,20-lyase; P450c17
Bhangoo 2008, Names used: 17alpha-hydroxylase/17,20-lyase; CYP17; cytochrome P450c17
Shahid 2008, Protein: Sprague-Dawley rat
Shahid 2008, Names used: 17alpha-hydroxylase/17,20-lyase; P45017alpha
Vasaitis 2008, Names used: 17alpha-hydroxylase/17,20-lyase; CYP17
Bruno 2008, Names used: 17alpha-hydroxylase/17,20 lyase; CYP17
Ondre 2008, Protein: Wistar rat
Ondre 2008, Names used: 17alpha-hydroxylase-C(17,20)-lyase; P45017alpha
Shackleton 2008, Names used: 17-hydroxylase/C17,20-lyase; CYP17
Ahmed 2009, Names used: 17,20 lyase; 17alpha-hydroxylase/17,20-lyase; P-45017alpha
Chen 2010, Protein: cyp17I (B2D2I4)
Chen 2010, Names used: 17alpha-hydroxylase/17,20-lyase; CYP17A1; P450c17-I
Rosa 2010, Names used: 17alpha-hydroxylase/17,20-lyase; CYP17A1; P450c17
Zhang 2010, Names used: CYP17A1; cytochrome P450 17alpha-hydroxylase/17,20-lyase; P450c17
Liu 2009, Protein: C57BL/6 mice [Mus musculus, Mus musculus C57BL/6]
Liu 2009, Names used: CYP17 [Mus musculus]; cytochrome P450 17alpha-hydroxylase/17,20-lyase [Mus musculus]
Katsumata 2009, Names used: 17alpha-hydroxylase/17,20-lyase; CYP17A1; P450c17